Reaction: a 2,3,4-saturated 2-lysophosphatidate (MNXM226) + Saturated-Fatty-Acyl-ACPs (MNXM739118) = 2-3-4-Saturated-L-Phosphatidates (MNXM729310) + ACP (MNXM740696)
Not balanced or not checked.
Compounds:
- a 2,3,4-saturated 2-lysophosphatidate (MNXM226; metacycM:Saturated-2-Lysophosphatidates), C7H12O7P*, charge -2, SMILES [*]CCCC(=O)OC[C@@H](O)COP(=O)([O-])[O-]
- Saturated-Fatty-Acyl-ACPs (MNXM739118; seedM:cpd28167), C18H31N3O9PS*3, charge 0, SMILES [*]CCCC(=O)SCCNC(=O)CCNC(=O)[C@H](O)C(C)(C)COP(=O)([O-])OC[C@H]([NH2+][*])C([*])=O
- 2-3-4-Saturated-L-Phosphatidates (MNXM729310; seedM:cpd21848), C11H17O8P*2, charge -2, SMILES [*]CCCC(=O)OC[C@H](COP(=O)([O-])[O-])OC(=O)CCC[*]
- ACP (MNXM740696; seedM:cpd11493)

The same reaction in each source database:
- ModelSEED: Saturated-2-Lysophosphatidates + Saturated-Fatty-Acyl-ACPs = ACP + 2-3-4-Saturated-L-Phosphatidates

Names: 1-acylglycerol-3-phosphate O-acyltransferase; RXN0-5514.c; RXN0-5514.p; RXN0-5514.e
EC numbers: 2.3.1.51 (1-acylglycerol-3-phosphate O-acyltransferase)
Source identifiers: ModelSEED rxn26357, ModelSEED rxn26358, ModelSEED rxn38532
MetaNetX MNXR177714
